Ethoxyquin
organism not stated, Comparative Toxicogenomics Database, MeSH D005015

Ethoxyquin results in increased activity of protein:
- NFE2L2 (PMID 22429928)

Interactions in context:
- Ethoxyquin binds to and results in increased activity of NFE2L2 protein (PMID 15833929)
